Organism: Homo sapiens
Source: Guide2Pharma, mainclass

Members (300):
ADCYAP1, ADM, ADM2, AGRP, AGT, ALOX5AP, AMH, ANGPT1, ANGPT4, ANXA1, APELA, APLN, AREG, ARF1, AVP, BDNF, BMP10, BMP2, BMP4, BMP5, BMP6, BMP7, BMP8A, BMP8B, BTC, BTLA, C3, C5, CALCA, CALCB, CALM1, CALM2, CALM3, CAMP, CCK, CCL1, CCL11, CCL13, CCL14, CCL15, CCL16, CCL17, CCL19, CCL2, CCL20, CCL21, CCL22, CCL23, CCL24, CCL25
CCL26, CCL27, CCL28, CCL3, CCL4, CCL5, CCL7, CCL8, CCN3, CD274, CD40LG, CD70, CDNF, CGA, CGB8, CLCF1, CNTF, CORT, CRH, CRLF1, CSF1, CSF2, CSF3, CSH1, CSH2, CSHL1, CTF1, CX3CL1, CXCL1, CXCL10, CXCL11, CXCL12, CXCL13, CXCL16, CXCL2, CXCL3, CXCL5, CXCL6, CXCL8, CXCL9, DEFB4A, EBI3, EDA, EDN1, EDN2, EDN3, EGF, EPGN, EPO, EREG
FASLG, FGF19, FLT3LG, FSHB, GAL, GAS6, GAST, GCG, GDF1, GDF10, GDF15, GDF2, GDF3, GDF7, GDF9, GH1, GH2, GHRH, GHRL, GIP, GNRH1, GNRH2, GRP, GUCA1A, GUCA1B, GUCA2A, GUCA2B, HBEGF, HCRT, HEBP1, HGF, IAPP, IFNA10, IFNA13, IFNA14, IFNA16, IFNA17, IFNA2, IFNA21, IFNA4, IFNA5, IFNA6, IFNA7, IFNA8, IFNB1, IFNG, IFNK, IFNL1, IFNL2, IFNL3
IFNW1, IGF1, IGF2, IL10, IL11, IL12A, IL12B, IL13, IL15, IL17A, IL17B, IL17C, IL17F, IL18, IL19, IL1A, IL1B, IL1RN, IL2, IL20, IL21, IL22, IL23A, IL24, IL25, IL27, IL3, IL31, IL33, IL36A, IL36B, IL36G, IL36RN, IL37, IL4, IL5, IL6, IL7, IL9, INHA, INHBA, INHBB, INS, INSL3, INSL5, JAG2, KISS1, KITLG, KNG1, LHB
LIF, LTA, LTB, MLN, MST1, MT-RNR2, NGF, NMB, NMS, NMU, NPB, NPFF, NPPA, NPPB, NPPC, NPS, NPVF, NPW, NPY, NRG1, NRG2, NRG3, NRG4, NTF3, NTF4, NTS, OSM, OSTN, OXT, PDGFC, PDYN, PENK, PI3, PMCH, POMC, PPBP, PPY, PRLH, PROK1, PROK2, PROS1, PSAP, PTH2, PTHLH, PYY, QRFP, RARRES2, RLN1, RLN2, RLN3
RPS19, RSPO1, RSPO2, RSPO3, RSPO4, SAA1, SCT, SELPLG, SERPINF1, SPX, SST, SVEP1, TAC1, TAC3, TGFA, TGFB1, TGFB2, TGFB3, THBS1, THPO, TNF, TNFSF10, TNFSF11, TNFSF12, TNFSF13, TNFSF13B, TNFSF14, TNFSF15, TNFSF18, TNFSF4, TNFSF8, TNFSF9, TSHB, TSLP, UCN, UCN2, UCN3, UTS2, UTS2B, VEGFA, VEGFB, VEGFC, VEGFD, VIP, WNT3A, WNT4, WNT5A, XCL1, XCL2, YARS1

Category: ligand